Candidate Homo sapiens genes, from OCR of the figure and alias matching: DYRK1A, DYRK1B, PTCH1, GLI2, MAL, GLI1, GLI3, SMO, DYRK2

Caption: Schematic depiction of the cross-talk between Hh signaling and DYRK kinases.
Paper: Emerging Roles of DYRK Kinases in Embryogenesis and Hedgehog Pathway Control. Rajeev Singh, et al. J Dev Biol. 2017 Dec;5(4):13. PMC5831797, F2
Pathway figure: Schematic depiction of the cross-talk between Hh signaling and DYRK kinases
